MNXR152731: glycoprotein-fucosylgalactoside alpha-N-acetylgalactosaminyltransferase

Reaction: UDP (MNXM1102130) + Type IIIA glycolipid (MNXM735711) = Type IIIH glycolipid (MNXM728048) + UDP-N-acetyl-D-galactosamine (MNXM730213)
Not balanced or not checked.
Compounds:
- UDP (MNXM1102130; keggG:G10619)
- Type IIIA glycolipid (MNXM735711; keggG:G00059)
- Type IIIH glycolipid (MNXM728048; keggG:G00058)
- UDP-N-acetyl-D-galactosamine (MNXM730213; keggG:G10611)
EC numbers: 2.4.1.40 (glycoprotein-fucosylgalactoside alpha-N-acetylgalactosaminyltransferase)

The same reaction in each source database:
- KEGG R06197: UDP-N-acetyl-D-galactosamine + Type IIIH glycolipid <=> UDP + Type IIIA glycolipid
